HTR7
Type: protein
Organism: Homo sapiens
Identifier: P34969
Protein name: 5-hydroxytryptamine receptor 7

Targets:
HTR7 up-regulates the activity of GNA14 by binding. PMID 31160049
HTR7 up-regulates the activity of GNAI1 by binding. PMID 31160049
HTR7 up-regulates the activity of GNAI3 by binding. PMID 31160049
HTR7 up-regulates the activity of GNAL by binding. PMID 31160049
HTR7 up-regulates the activity of GNAO1 by binding. PMID 31160049
HTR7 up-regulates the activity of GNAQ by binding. PMID 31160049
HTR7 up-regulates the activity of GNAS by binding. PMID 31160049, PMID 37742189
HTR7 up-regulates the activity of GNAZ by binding. PMID 31160049